matrix metalloproteinase-9 (gelatinase B)
KEGG ortholog K01403
Symbol: MMP9
EC: 3.4.24.35

[Pathways]
  Endocrine resistance (map01522)
  Phagosome (map04145)
  IL-17 signaling pathway (map04657)
  TNF signaling pathway (map04668)
  Leukocyte transendothelial migration (map04670)
  Estrogen signaling pathway (map04915)
  Relaxin signaling pathway (map04926)
  Hepatitis B (map05161)
  Pathways in cancer (map05200)
  Transcriptional misregulation in cancer (map05202)
  Proteoglycans in cancer (map05205)
  MicroRNAs in cancer (map05206)
  Prostate cancer (map05215)
  Bladder cancer (map05219)
  Diabetic cardiomyopathy (map05415)
  Lipid and atherosclerosis (map05417)
  Fluid shear stress and atherosclerosis (map05418)

[Diseases]
  Penile cancer (H00025)
  Metaphyseal dysplasias (H00479)

[Functional classification]
  KEGG Orthology (KO) > Brite Hierarchies > Protein families: metabolism > Peptidases and inhibitors
  Enzymes > 3. Hydrolases > 3.4  Acting on peptide bonds (peptidases) > 3.4.24  Metalloendopeptidases > 3.4.24.35  gelatinase B
  Peptidases and inhibitors > Metallo peptidases > Family M10

[Genes in model organisms]
  Homo sapiens (human): MMP9
  Mus musculus (house mouse): Mmp9
  Rattus norvegicus (rat): Mmp9
  Danio rerio (zebrafish): mmp9

[References]
  Wilhelm SM et al. SV40-transformed human lung fibroblasts secrete a 92-kDa type IV collagenase which is identical to that secreted by normal human macrophages. J Biol Chem 264:17213-21 (1989) PMID:2551898
  Fanjul-Fernandez M et al. Matrix metalloproteinases: evolution, gene regulation and functional analysis in mouse models. Biochim Biophys Acta 1803:3-19 (2010) doi:10.1016/j.bbamcr.2009.07.004
  Amalinei C et al. Biology of metalloproteinases. Rom J Morphol Embryol 48:323-34 (2007)
  Hua H et al. Matrix metalloproteinases in tumorigenesis: an evolving paradigm. Cell Mol Life Sci 68:3853-68 (2011) doi:10.1007/s00018-011-0763-x
